A tailoring enzyme of natural product biosynthesis.

Cofactors: SAM, FeS
Installs an alpha-thioether bond between Arg41 and Cys42 of the KgrA precursor peptide, forming a six-membered thiomorpholine ring.

Reaction 1: cyclization. Thiomorpholine formation by alpha-thioether bond between Arg41 and Cys42 of the KgrA precursor peptide
  CCC(C)C(NC(=O)C(CO)NC(=O)C1CCCN1C(=O)C1CCCN1C(=O)C(CS)NC(=O)C(CCCNC(=N)N)NC(=O)CNC(=O)C(CCCCN)NC(=O)C(CCSC)NC(=O)C(CO)NC(=O)C(CC(=O)O)NC(=O)C(NC(=O)C(NC(=O)C(CCC(=O)O)NC(=O)C(CO)NC(=O)C(NC(=O)C(CO)NC(=O)C(NC(=O)C1CCCN1C(=O)C(NC(=O)C(NC(=O)C(CCC(=O)O)NC(=O)C(CC(C)C)NC(=O)C(NC(=O)C(CCC(=O)O)NC(=O)C(NC(=O)C(CCCCN)NC(=O)C(CCCNC(=N)N)NC(=O)C(CCC(=O)O)NC(=O)C(CCSC)NC(=O)C(CCC(=O)O)NC(=O)C(CCC(=O)O)NC(=O)C(NC(=O)C(CCCCN)NC(=O)C(CCC(=O)O)NC(=O)C(NC(=O)C(CC(C)C)NC(=O)C(CCCCN)NC(=O)C(NC(=O)C(CCC(=O)O)NC(=O)C(CCC(=O)O)NC(=O)C(CC(C)C)NC(=O)C(C)NC(=O)C(NC(=O)C(CCC(=O)O)NC(=O)C(N)CCSC)C(C)O)C(C)CC)C(C)CC)C(C)C)C(C)O)C(C)CC)C(C)CC)C(C)C)C(C)O)C(C)C)C(C)CC)C(C)C)C(=O)NC(CO)C(=O)NCC(=O)NC(CC(C)C)C(=O)NC(C(=O)NC(CCC(=O)O)C(=O)NC(C(=O)NC(CCC(=O)O)C(=O)NC(CCC(N)=O)C(=O)NC(CC(=O)O)C(=O)NC(CC(C)C)C(=O)O)C(C)CC)C(C)C => CCC(C)C(NC(=O)C(CO)NC(=O)C1CCCN1C(=O)C1CCCN1C(=O)C1CSC(CCCNC(=N)N)(NC(=O)CNC(=O)C(CCCCN)NC(=O)C(CCSC)NC(=O)C(CO)NC(=O)C(CC(=O)O)NC(=O)C(NC(=O)C(NC(=O)C(CCC(=O)O)NC(=O)C(CO)NC(=O)C(NC(=O)C(CO)NC(=O)C(NC(=O)C2CCCN2C(=O)C(NC(=O)C(NC(=O)C(CCC(=O)O)NC(=O)C(CC(C)C)NC(=O)C(NC(=O)C(CCC(=O)O)NC(=O)C(NC(=O)C(CCCCN)NC(=O)C(CCCNC(=N)N)NC(=O)C(CCC(=O)O)NC(=O)C(CCSC)NC(=O)C(CCC(=O)O)NC(=O)C(CCC(=O)O)NC(=O)C(NC(=O)C(CCCCN)NC(=O)C(CCC(=O)O)NC(=O)C(NC(=O)C(CC(C)C)NC(=O)C(CCCCN)NC(=O)C(NC(=O)C(CCC(=O)O)NC(=O)C(CCC(=O)O)NC(=O)C(CC(C)C)NC(=O)C(C)NC(=O)C(NC(=O)C(CCC(=O)O)NC(=O)C(N)CCSC)C(C)O)C(C)CC)C(C)CC)C(C)C)C(C)O)C(C)CC)C(C)CC)C(C)C)C(C)O)C(C)C)C(C)CC)C(C)C)C(=O)N1)C(=O)NC(CO)C(=O)NCC(=O)NC(CC(C)C)C(=O)NC(C(=O)NC(CCC(=O)O)C(=O)NC(C(=O)NC(CCC(=O)O)C(=O)NC(CCC(N)=O)C(=O)NC(CC(=O)O)C(=O)NC(CC(C)C)C(=O)O)C(C)CC)C(C)C (thiomorpholine-containing KgrA; Arg41 is then deguanidinated by KgrD and N-methylated by KgrB) [intermediate]
  reaction SMARTS: [#6:1]-[#6:2]-[#6:3](-[#6:5](-[#6:360](-[#7:362]-[#6:363](-[#6:366](-[#7:368]-[#6:369]-[#6:370](-[#7:372]-[#6:373](-[#6:378](-[#7:380]-[#6:381](-[#6:436](-[#6:438])-[#6:437])-[#6:382](-[#7:384]-[#6:385](-[#6:391](-[#7:393]-[#6:394](-[#6:432](-[#6:434]-[#6:435])-[#6:433])-[#6:395](-[#7:397]-[#6:398](-[#6:404](-[#7:406]-[#6:407](-[#6:413](-[#7:415]-[#6:416](-[#6:421](-[#7:423]-[#6:424](-[#6:429](-[#8:431])=[#8:430])-[#6:425]-[#6:426](-[#6:428])-[#6:427])=[#8:422])-[#6:417]-[#6:418](-[#8:420])=[#8:419])=[#8:414])-[#6:408]-[#6:409]-[#6:410](=[#8:412])-[#7:411])=[#8:405])-[#6:399]-[#6:400]-[#6:401](-[#8:403])=[#8:402])=[#8:396])=[#8:392])-[#6:386]-[#6:387]-[#6:388](-[#8:390])=[#8:389])=[#8:383])=[#8:379])-[#6:374]-[#6:375](-[#6:377])-[#6:376])=[#8:371])=[#8:367])-[#6:364]-[#8:365])=[#8:361])-[#7:6]-[#6:7](-[#6:9](-[#7:12]-[#6:13](-[#6:15]1-[#7:19](-[#6:20](-[#6:22]2-[#7:26](-[#6:27](-[#6:29](-[#7:32]-[#6:33](-[#6:35](-[#7:43]-[#6:44](-[#6:46]-[#7:47]-[#6:48](-[#6:50](-[#7:56]-[#6:57](-[#6:59](-[#7:64]-[#6:65](-[#6:67](-[#7:70]-[#6:71](-[#6:73](-[#7:78]-[#6:79](-[#6:81](-[#6:357](-[#6:359])-[#6:358])-[#7:82]-[#6:83](-[#6:85](-[#6:353](-[#6:355]-[#6:356])-[#6:354])-[#7:86]-[#6:87](-[#6:89](-[#7:95]-[#6:96](-[#6:98](-[#7:101]-[#6:102](-[#6:104](-[#6:350](-[#6:352])-[#6:351])-[#7:105]-[#6:106](-[#6:108](-[#7:111]-[#6:112](-[#6:114](-[#6:347](-[#8:349])-[#6:348])-[#7:115]-[#6:116](-[#6:118]3-[#7:122](-[#6:123](-[#6:125](-[#6:344](-[#6:346])-[#6:345])-[#7:126]-[#6:127](-[#6:129](-[#6:340](-[#6:342]-[#6:343])-[#6:341])-[#7:130]-[#6:131](-[#6:133](-[#7:139]-[#6:140](-[#6:142](-[#7:147]-[#6:148](-[#6:150](-[#6:336](-[#6:338]-[#6:339])-[#6:337])-[#7:151]-[#6:152](-[#6:154](-[#7:160]-[#6:161](-[#6:163](-[#6:333](-[#8:335])-[#6:334])-[#7:164]-[#6:165](-[#6:167](-[#7:173]-[#6:174](-[#6:176](-[#7:184]-[#6:185](-[#6:187](-[#7:193]-[#6:194](-[#6:196](-[#7:201]-[#6:202](-[#6:204](-[#7:210]-[#6:211](-[#6:213](-[#7:219]-[#6:220](-[#6:222](-[#6:330](-[#6:332])-[#6:331])-[#7:223]-[#6:224](-[#6:226](-[#7:232]-[#6:233](-[#6:235](-[#7:241]-[#6:242](-[#6:244](-[#6:326](-[#6:328]-[#6:329])-[#6:327])-[#7:245]-[#6:246](-[#6:248](-[#7:253]-[#6:254](-[#6:256](-[#7:262]-[#6:263](-[#6:265](-[#6:322](-[#6:324]-[#6:325])-[#6:323])-[#7:266]-[#6:267](-[#6:269](-[#7:275]-[#6:276](-[#6:278](-[#7:284]-[#6:285](-[#6:287](-[#7:292]-[#6:293](-[#6:295](-[#7:297]-[#6:298](-[#6:300](-[#6:319](-[#8:321])-[#6:320])-[#7:301]-[#6:302](-[#6:304](-[#7:310]-[#6:311](-[#6:313](-[#6:315]-[#6:316]-[#16:317]-[#6:318])-[#7:314])=[#8:312])-[#6:305]-[#6:306]-[#6:307](-[#8:309])=[#8:308])=[#8:303])=[#8:299])-[#6:296])=[#8:294])-[#6:288]-[#6:289](-[#6:291])-[#6:290])=[#8:286])-[#6:279]-[#6:280]-[#6:281](-[#8:283])=[#8:282])=[#8:277])-[#6:270]-[#6:271]-[#6:272](-[#8:274])=[#8:273])=[#8:268])=[#8:264])-[#6:257]-[#6:258]-[#6:259]-[#6:260]-[#7:261])=[#8:255])-[#6:249]-[#6:250](-[#6:252])-[#6:251])=[#8:247])=[#8:243])-[#6:236]-[#6:237]-[#6:238](-[#8:240])=[#8:239])=[#8:234])-[#6:227]-[#6:228]-[#6:229]-[#6:230]-[#7:231])=[#8:225])=[#8:221])-[#6:214]-[#6:215]-[#6:216](-[#8:218])=[#8:217])=[#8:212])-[#6:205]-[#6:206]-[#6:207](-[#8:209])=[#8:208])=[#8:203])-[#6:197]-[#6:198]-[#16:199]-[#6:200])=[#8:195])-[#6:188]-[#6:189]-[#6:190](-[#8:192])=[#8:191])=[#8:186])-[#6:177]-[#6:178]-[#6:179]-[#7:180]-[#6:181](-[#7:183])=[#7:182])=[#8:175])-[#6:168]-[#6:169]-[#6:170]-[#6:171]-[#7:172])=[#8:166])=[#8:162])-[#6:155]-[#6:156]-[#6:157](-[#8:159])=[#8:158])=[#8:153])=[#8:149])-[#6:143]-[#6:144](-[#6:146])-[#6:145])=[#8:141])-[#6:134]-[#6:135]-[#6:136](-[#8:138])=[#8:137])=[#8:132])=[#8:128])=[#8:124])-[#6:121]-[#6:120]-[#6:119]-3)=[#8:117])=[#8:113])-[#6:109]-[#8:110])=[#8:107])=[#8:103])-[#6:99]-[#8:100])=[#8:97])-[#6:90]-[#6:91]-[#6:92](-[#8:94])=[#8:93])=[#8:88])=[#8:84])=[#8:80])-[#6:74]-[#6:75](-[#8:77])=[#8:76])=[#8:72])-[#6:68]-[#8:69])=[#8:66])-[#6:60]-[#6:61]-[#16:62]-[#6:63])=[#8:58])-[#6:51]-[#6:52]-[#6:53]-[#6:54]-[#7:55])=[#8:49])=[#8:45])-[#6:36]-[#6:37]-[#6:38]-[#7:39]-[#6:40](-[#7:42])=[#7:41])=[#8:34])-[#6:30]-[#16:31])=[#8:28])-[#6:25]-[#6:24]-[#6:23]-2)=[#8:21])-[#6:18]-[#6:17]-[#6:16]-1)=[#8:14])-[#6:10]-[#8:11])=[#8:8])-[#6:4]>>[#6:1]-[#6:2]-[#6:3](-[#6:5](-[#6:360](-[#7:362]-[#6:363](-[#6:366](-[#7:368]-[#6:369]-[#6:370](-[#7:372]-[#6:373](-[#6:378](-[#7:380]-[#6:381](-[#6:436](-[#6:438])-[#6:437])-[#6:382](-[#7:384]-[#6:385](-[#6:391](-[#7:393]-[#6:394](-[#6:432](-[#6:434]-[#6:435])-[#6:433])-[#6:395](-[#7:397]-[#6:398](-[#6:404](-[#7:406]-[#6:407](-[#6:413](-[#7:415]-[#6:416](-[#6:421](-[#7:423]-[#6:424](-[#6:429](-[#8:431])=[#8:430])-[#6:425]-[#6:426](-[#6:428])-[#6:427])=[#8:422])-[#6:417]-[#6:418](-[#8:420])=[#8:419])=[#8:414])-[#6:408]-[#6:409]-[#6:410](=[#8:412])-[#7:411])=[#8:405])-[#6:399]-[#6:400]-[#6:401](-[#8:403])=[#8:402])=[#8:396])=[#8:392])-[#6:386]-[#6:387]-[#6:388](-[#8:390])=[#8:389])=[#8:383])=[#8:379])-[#6:374]-[#6:375](-[#6:376])-[#6:377])=[#8:371])=[#8:367])-[#6:364]-[#8:365])=[#8:361])-[#7:6]-[#6:7](-[#6:9](-[#7:12]-[#6:13](-[#6:15]1-[#7:19](-[#6:20](-[#6:22]2-[#7:26](-[#6:27](-[#6:29]3-[#7:32]-[#6:33](-[#6:35](-[#16:31]-[#6:30]-3)(-[#7:43]-[#6:44](-[#6:46]-[#7:47]-[#6:48](-[#6:50](-[#7:56]-[#6:57](-[#6:59](-[#7:64]-[#6:65](-[#6:67](-[#7:70]-[#6:71](-[#6:73](-[#7:78]-[#6:79](-[#6:81](-[#6:357](-[#6:358])-[#6:359])-[#7:82]-[#6:83](-[#6:85](-[#6:353](-[#6:355]-[#6:356])-[#6:354])-[#7:86]-[#6:87](-[#6:89](-[#7:95]-[#6:96](-[#6:98](-[#7:101]-[#6:102](-[#6:104](-[#6:350](-[#6:351])-[#6:352])-[#7:105]-[#6:106](-[#6:108](-[#7:111]-[#6:112](-[#6:114](-[#6:347](-[#8:349])-[#6:348])-[#7:115]-[#6:116](-[#6:118]3-[#7:122](-[#6:123](-[#6:125](-[#6:344](-[#6:345])-[#6:346])-[#7:126]-[#6:127](-[#6:129](-[#6:340](-[#6:342]-[#6:343])-[#6:341])-[#7:130]-[#6:131](-[#6:133](-[#7:139]-[#6:140](-[#6:142](-[#7:147]-[#6:148](-[#6:150](-[#6:336](-[#6:338]-[#6:339])-[#6:337])-[#7:151]-[#6:152](-[#6:154](-[#7:160]-[#6:161](-[#6:163](-[#6:333](-[#8:335])-[#6:334])-[#7:164]-[#6:165](-[#6:167](-[#7:173]-[#6:174](-[#6:176](-[#7:184]-[#6:185](-[#6:187](-[#7:193]-[#6:194](-[#6:196](-[#7:201]-[#6:202](-[#6:204](-[#7:210]-[#6:211](-[#6:213](-[#7:219]-[#6:220](-[#6:222](-[#6:330](-[#6:331])-[#6:332])-[#7:223]-[#6:224](-[#6:226](-[#7:232]-[#6:233](-[#6:235](-[#7:241]-[#6:242](-[#6:244](-[#6:326](-[#6:328]-[#6:329])-[#6:327])-[#7:245]-[#6:246](-[#6:248](-[#7:253]-[#6:254](-[#6:256](-[#7:262]-[#6:263](-[#6:265](-[#6:322](-[#6:324]-[#6:325])-[#6:323])-[#7:266]-[#6:267](-[#6:269](-[#7:275]-[#6:276](-[#6:278](-[#7:284]-[#6:285](-[#6:287](-[#7:292]-[#6:293](-[#6:295](-[#7:297]-[#6:298](-[#6:300](-[#6:319](-[#8:321])-[#6:320])-[#7:301]-[#6:302](-[#6:304](-[#7:310]-[#6:311](-[#6:313](-[#6:315]-[#6:316]-[#16:317]-[#6:318])-[#7:314])=[#8:312])-[#6:305]-[#6:306]-[#6:307](-[#8:309])=[#8:308])=[#8:303])=[#8:299])-[#6:296])=[#8:294])-[#6:288]-[#6:289](-[#6:290])-[#6:291])=[#8:286])-[#6:279]-[#6:280]-[#6:281](-[#8:283])=[#8:282])=[#8:277])-[#6:270]-[#6:271]-[#6:272](-[#8:274])=[#8:273])=[#8:268])=[#8:264])-[#6:257]-[#6:258]-[#6:259]-[#6:260]-[#7:261])=[#8:255])-[#6:249]-[#6:250](-[#6:251])-[#6:252])=[#8:247])=[#8:243])-[#6:236]-[#6:237]-[#6:238](-[#8:240])=[#8:239])=[#8:234])-[#6:227]-[#6:228]-[#6:229]-[#6:230]-[#7:231])=[#8:225])=[#8:221])-[#6:214]-[#6:215]-[#6:216](-[#8:218])=[#8:217])=[#8:212])-[#6:205]-[#6:206]-[#6:207](-[#8:209])=[#8:208])=[#8:203])-[#6:197]-[#6:198]-[#16:199]-[#6:200])=[#8:195])-[#6:188]-[#6:189]-[#6:190](-[#8:192])=[#8:191])=[#8:186])-[#6:177]-[#6:178]-[#6:179]-[#7:180]-[#6:181](-[#7:183])=[#7:182])=[#8:175])-[#6:168]-[#6:169]-[#6:170]-[#6:171]-[#7:172])=[#8:166])=[#8:162])-[#6:155]-[#6:156]-[#6:157](-[#8:159])=[#8:158])=[#8:153])=[#8:149])-[#6:143]-[#6:144](-[#6:145])-[#6:146])=[#8:141])-[#6:134]-[#6:135]-[#6:136](-[#8:138])=[#8:137])=[#8:132])=[#8:128])=[#8:124])-[#6:121]-[#6:120]-[#6:119]-3)=[#8:117])=[#8:113])-[#6:109]-[#8:110])=[#8:107])=[#8:103])-[#6:99]-[#8:100])=[#8:97])-[#6:90]-[#6:91]-[#6:92](-[#8:94])=[#8:93])=[#8:88])=[#8:84])=[#8:80])-[#6:74]-[#6:75](-[#8:77])=[#8:76])=[#8:72])-[#6:68]-[#8:69])=[#8:66])-[#6:60]-[#6:61]-[#16:62]-[#6:63])=[#8:58])-[#6:51]-[#6:52]-[#6:53]-[#6:54]-[#7:55])=[#8:49])=[#8:45])-[#6:36]-[#6:37]-[#6:38]-[#7:39]-[#6:40](-[#7:42])=[#7:41])=[#8:34])=[#8:28])-[#6:25]-[#6:24]-[#6:23]-2)=[#8:21])-[#6:18]-[#6:17]-[#6:16]-1)=[#8:14])-[#6:10]-[#8:11])=[#8:8])-[#6:4]
  evidence: In vitro assay; doi:10.1038/s41557-022-01063-3

References: doi:10.1038/s41557-022-01063-3

The enzyme is KgrC, Radical SAM enzyme (MITE MITE0000541; uniprot S1RLF6, genpept ESK61476.1).